botryococcene C-methyltransferase
KEGG ortholog K21542
Symbol: TMT-3
EC: 2.1.1.263

[Functional classification]
* KEGG Orthology (KO) > Not Included in Pathway or Brite > Unclassified: metabolism > Enzymes with EC numbers
* Enzymes > 2. Transferases > 2.1  Transferring one-carbon groups > 2.1.1  Methyltransferases > 2.1.1.263  botryococcene C-methyltransferase

[References]
* Niehaus TD et al. Functional identification of triterpene methyltransferases from Botryococcus braunii race B. J Biol Chem 287:8163-73 (2012) PMID:22241476
